References for The Nuclear t-RNA exporter (tRNA-E) Family (TC 9.A.50)

Azmi, A.S., M.H. Uddin, and R.M. Mohammad. (2021). The nuclear export protein XPO1 - from biology to targeted therapy. Nat Rev Clin Oncol 18: 152-169.
Ding, B. and M. Sepehrimanesh. (2021). Nucleocytoplasmic Transport: Regulatory Mechanisms and the Implications in Neurodegeneration. Int J Mol Sci 22:.
Fung, H.Y.J., S.R. Mittal, A.B. Niesman, J. Jiou, B. Shakya, T. Yoshizawa, A.E. Cansizoglu, M.P. Rout, and Y.M. Chook. (2025). Phosphate-dependent nuclear export via a non-classical NES class recognized by exportin Msn5. Nat Commun 16: 2580.
Strub, B.R., M.B. Eswara, J.B. Pierce, and D. Mangroo. (2007). Utp8p is a nucleolar tRNA-binding protein that forms a complex with components of the nuclear tRNA export machinery in Saccharomyces cerevisiae. Mol. Biol. Cell 18: 3845-3859.
Wang, J., M. Chen, J. Jiang, Y. Wan, X. Li, M. Zhang, F. Xiao, L. Zhong, H. Zhong, Z. Qin, and J. Hou. (2025). Targeting deubiquitinase USP7-mediated stabilization of XPO1 contributes to the anti-myeloma effects of selinexor. J Transl Med 23: 62.